Reaction: 1,2-Diacyl-sn-glycerol(18:2(9Z,12Z)/20:5(5Z,8Z,11Z,14Z,17Z)) + Phosphatidylcholine(16:0/20:4(5Z,8Z,11Z,14Z)) = 1-16:0-2-lysophosphatidylcholine + Triacylglycerol (18:2(9Z,12Z)/20:5(5Z,8Z,11Z,14Z,17Z)/20:4(5Z,8Z,11Z,14Z))
Not balanced or not checked.

The same reaction in each source database:
- BiGG: 1-16:0-2-lysophosphatidylcholine + Triacylglycerol (18:2(9Z,12Z)/20:5(5Z,8Z,11Z,14Z,17Z)/20:4(5Z,8Z,11Z,14Z)) = Phosphatidylcholine(16:0/20:4(5Z,8Z,11Z,14Z)) + 1,2-Diacyl-sn-glycerol(18:2(9Z,12Z)/20:5(5Z,8Z,11Z,14Z,17Z))

Names: Phospholipid: diacylglycerol acyltransferase (18:2(9Z,12Z)/20:5(5Z,8Z,11Z,14Z,17Z)/20:4(5Z,8Z,11Z,14Z))

Source identifiers: BiGG PLDAGAT_LNA_EPA_ARA_PC_2_c
MetaNetX MNXR161517
